Kinase: SRMS (src-related kinase lacking C-terminal regulatory tyrosine and N-terminal myristylation sites)
Organism: Homo sapiens
Source: PhosphoSitePlus kinase-substrate dataset
Notation: residue and position, then seven residues on each side, with modifiable residues in lower case

Substrates (3):
- PTK6 (protein tyrosine kinase 6): Y447 RLSSFtsyENPT___ (in vivo and in vitro)
- SRMS (src-related kinase lacking C-terminal regulatory tyrosine and N-terminal myristylation sites): Y380 RLLKDDIySPSSSSK in PK_Tyr_Ser-Thr (in vitro)
- FKBP5 (FKBP prolyl isomerase 5): Y54 PMIGDKVyVHYKGKL in FKBP_C (in vivo)
